Organism: Synechococcus elongatus (strain ATCC 33912 / PCC 7942 / FACHB-805) (Anacystis nidulans R2)

Member: Acyl carrier protein, gene acpP (Synpcc7942_0536), UniProt Q31QV1
  Location: Cytoplasm
  Function: Carrier of the growing fatty acid chain in fatty acid biosynthesis.
  Evidence for the pathway: by sequence model
Member: Beta-ketoacyl-[acyl-carrier-protein] synthase III, gene fabH (Synpcc7942_1455), UniProt Q31N84, EC 2.3.1.180
  malonyl-[ACP] + acetyl-CoA + H(+) = 3-oxobutanoyl-[ACP] + CO2 + CoA [RHEA:12080]
  Location: Cytoplasm
  Function: Catalyzes the condensation reaction of fatty acid synthesis by the addition to an acyl acceptor of two carbons from malonyl-ACP. Catalyzes the first condensation reaction which initiates fatty acid synthesis and may therefore play a role in governing the total rate of fatty acid production. Possesses both acetoacetyl-ACP synthase and acetyl transacylase activities. Its substrate specificity determines the biosynthesis of branched-chain and/or straight-chain of fatty acids.
  Evidence for the pathway: by sequence model

Pathway: fatty acid biosynthesis (lipid metabolism) in Synechococcus elongatus (strain ATCC 33912 / PCC 7942 / FACHB-805) (Anacystis nidulans R2).
